Relations of Homo sapiens ATP4B in Comparative Toxicogenomics Database, through Pathway Commons

ATP4B is affected by Aflatoxin B2 alpha [PMID 30157460]; Resveratrol [PMID 23557933]; aristolochic acid A [PMID 33212167]; benzo[a]pyrene [PMID 27901495]; carmustine [PMID 15980968]; diazinon [PMID 22964155]; formaldehyde [PMID 27905399]; ouabain [PMID 8853415]; valproic acid [PMID 29154799].